nicotinic acid adenine dinucleotide
Homo sapiens, Comparative Toxicogenomics Database, MeSH C018348

Nicotinic acid adenine dinucleotide results in increased expression of mRNA:
- GALNT1, MUC2 (PMID 29935245)

Interactions in context:
- [Ammonium Chloride co-treated with nicotinic acid adenine dinucleotide co-treated with Adenosine Triphosphate] results in increased activity of NADSYN1 protein (PMID 12547821)
- [NADSYN1 protein co-treated with Ammonium Chloride co-treated with nicotinic acid adenine dinucleotide co-treated with Adenosine Triphosphate] results in increased chemical synthesis of NAD (PMID 12547821)

Effects on cell and tissue processes:
- nicotinic acid adenine dinucleotide results in increased positive regulation of cell population proliferation, in Colon, Goblet Cells, Cell Line, Tumor (PMID 29935245)
